POL30 (SGD:S000000292)
Organism: Saccharomyces cerevisiae S288C
Type: Gene Ontology causal activity model

Annotated activities:
- POL30 has DNA polymerase processivity factor activity [PMID 18635534]
- POL30 acts in mitotic sister chromatid cohesion [PMID 16934511]
- POL30 acts in DNA damage tolerance [PMID 8790390]
- POL30 acts in nucleotide-excision repair [PMID 9806417]
- POL30 acts in maintenance of DNA trinucleotide repeats [PMID 16079237]
- POL30 acts in silent mating-type cassette heterochromatin formation [PMID 16157874]
- POL30 acts in mitotic cell cycle [PMID 7516465]
- POL30 acts in error-free translesion synthesis [PMID 19264809]
- POL30 acts in maintenance of DNA repeat elements [PMID 41140146]
- POL30 acts in lagging strand elongation [PMID 7673186]
- POL30 acts in leading strand elongation [PMID 1682321]
- POL30 acts in subtelomeric heterochromatin formation [PMID 16157874]
- POL30 acts in meiotic mismatch repair [PMID 18245822]
- POL30 acts in positive regulation of DNA metabolic process [PMID 30778235]
- POL30 acts in mismatch repair [PMID 8858149]
- POL30 acts in establishment of mitotic sister chromatid cohesion [PMID 16934511]
- POL30 acts in positive regulation of DNA metabolic process (input APN2) [PMID 12192046]
Other statements:
- POL30 (located in nucleus) [PMID 15282802]
- POL30 (located in replication fork) [PMID 12015307]
- POL30 (part of PCNA complex) [PMID 8001157]